EC 2.3.1.73: diacylglycerol--sterol O-acyltransferase

Class: Transferases (EC 2.-.-.-) > Acyltransferases (EC 2.3.-.-) > Transferring groups other than amino-acyl groups (EC 2.3.1.-)
Reaction catalysed:
- a sterol + a 1,2-diacyl-sn-glycerol = a sterol ester + a 1-acyl-sn-glycerol
Rhea reactions: a sterol + a 1,2-diacyl-sn-glycerol = a sterol ester + a 1-acyl-sn-glycerol (RHEA:13301)
Comments:
- Cholesterol, sitosterol, campesterol and diacylglycerol can act as acceptors.
- Transfers a number of long-chain fatty acyl groups.
